A compound

Reactions:
- this compound + FAD <=> Chondrochloren B + CO2 + FADH2 (R13352, EC 4.1.1.129)

The compound described above: 1'-Carboxy-chondrochloren B
KEGG compound C22942
